Candidate Homo sapiens genes, from OCR of the figure and alias matching: SOX2, NANOG, ABCG2, TAM

Caption: The role of “CSC niche” in regulating cancer stem cell properties. The Tumor associated macrophages (TAM) secretes cytokines initiating JAK/STAT and TGF-β signaling pathways. The regions where blood supply reduces creates hypoxia, which activates Hedge Hog (HH) WNT, Notch and Hippo signaling pathways. The regions where there is no oxygen and nutrient supply undergo necrosis, which creates an acidic pH that activates Notch and Hippo. Cancer associated fibroblasts (CAFs) also secret factors that initiate different signaling pathways. As a result of the pathway activation, several CSC-associated molecules are activated that results in the induction of CSCs.
Paper: Reporters of Cancer Stem Cells as a Tool for Drug Discovery. Amrutha Mohan, et al. Front Oncol. 2021;11:669250. PMC8100607, F1
Pathway figure: Reporters of Cancer Stem Cells as a Tool for Drug Discovery
